Data on one enzyme class from the literature (BRENDA)

Song, O.k.; Wang, X.; Waterborg, J.H.; Sternglanz, R. An Nalpha-acetyltransferase responsible for acetylation of the N-terminal residues of histones H4 and H2A (2003), J. Biol. Chem., 278, 38109-38112.
Organisms: Saccharomyces cerevisiae
Natural substrates and products: acetyl-CoA + an N-terminal-L-seryl-[histone H2A] -> an N-terminal-Nalpha-acetyl-L-seryl-[histone H2A] + CoA; acetyl-CoA + an N-terminal-L-seryl-[histone H4] -> an N-terminal-Nalpha-acetyl-L-seryl-[histone H4] + CoA
Substrates and products: does not acetylate histone H3 or adrenocorticotropin
Cloning: expressed in Escherichia coli
Purification: Ni2+-affinity column chromatography, and Superdex 200 gel filtration

Hole, K.; van Damme, P.; Dalva, M.; Aksnes, H.; Glomnes, N.; Varhaug, J.; Lillehaug, J.; Gevaert, K.; Arnesen, T. The human N-alpha-acetyltransferase 40 (hNaa40p/hNatD) is conserved from yeast and N-terminally acetylates histones H2A and H4 (2011), PLoS ONE, 6, e24713.
Organisms: Homo sapiens
Natural substrates and products: acetyl-CoA + an N-terminal-L-seryl-[histone H2A] -> an N-terminal-Nalpha-acetyl-L-seryl-[histone H2A] + CoA; acetyl-CoA + an N-terminal-L-seryl-[histone H4] -> an N-terminal-Nalpha-acetyl-L-seryl-[histone H4] + CoA; acetyl-CoA + peptide -> CoA + Nalpha-acetylpeptide (hNaa40p preferentially acetylates Ser-Gly-Gly-Gly-Lys- starting peptides); hNaa40p is a NAT selectively acetylating Ser-Gly or Gly-Gly starting peptides. NatD also is defined as the catalytic unit Naa40p (Nat4) which co-translationally Nt-acetylates histones H2A and H4. Recombinant hNaa40p Nt-acetylates the oligopeptides derived from the N-termini of both histones
Substrates and products: acetyl-CoA + histone H2A -> CoA + Nalpha-acetyl-histone H2A (Saccharomyces cerevisiae histone H2A, 2SGGKGGKAGSAAKASQSR19 N-terminal sequence); acetyl-CoA + histone H4 -> CoA + Nalpha-acetyl-histone H4 (Saccharomyces cerevisiae histone H4, 2SGRGKGGKGLGKGGAKR18 N-terminal sequence. hNaa40p catalyzes H4 Nalpha-acetylation and not H4 lysine Nepsilon-acetylation, immunoprecipitated hNaa40p specifically Nt-acetylates H4 in vitro); acetyl-CoA + peptide -> CoA + Nalpha-acetylpeptide; specificity determination using an in vitro proteome-derived peptide library Nt-acetylation assay, in vitro acetylation using synthetic oligopeptides as substrates, overview; the enzyme does not catalyze H4 lysine Nepsilon-acetylation
Cofactors: acetyl-CoA
Localisation: cytosol; endogenous hNaa40p localizes to both the cytoplasm and the nuclei; nucleus; ribosome
Source tissue: A-431 cell; HEK-293 cell
pH optimum: 8.3 (assay at)
Temperature optimum: 37 °C (assay at)
Cloning: expressed in Escherichia coli BL21 Star(DE3) cells; recombinant expression of hNaa40p in Escherichia coli strain BL21 StarTM (DE3), and of hNaa40p-V5 in HEK293 cells. Heterologous ectopically expression of hNaa40p in a Saccharomyces cerevisiae naa40-DELTA strain restores Nt-acetylation of yeast histone H4, but not H2A in vivo
Purification: HisTrap column chromatography and Superdex 75 gel filtration; recombinant hNaa40p-V5 from HEK293 cells by immunoprecipitation

Pavlou, D.; Kirmizis, A. Depletion of histone N-terminal-acetyltransferase Naa40 induces p53-independent apoptosis in colorectal cancer cells via the mitochondrial pathway (2015), Apoptosis, 21, 298-311.
Organisms: Homo sapiens
Natural substrates and products: acetyl-CoA + an N-terminal-L-seryl-[histone H2A] -> an N-terminal-Nalpha-acetyl-L-seryl-[histone H2A] + CoA; acetyl-CoA + an N-terminal-L-seryl-[histone H4] -> an N-terminal-Nalpha-acetyl-L-seryl-[histone H4] + CoA
Function: malfunction (depletion of Naa40 in HCT-116 and HT-29 colorectal cancer cells decreases cell survival by enhancing apoptosis. Naa40 knockdown in colon cancer cells activates the mitochondrial caspase-9-mediated apoptotic cascade)
Source tissue: colorectal cancer cell; HCT-116 cell; HT-29 cell
Application: medicine (the enzyme is a therapeutic target in colorectal cancers)

Polevoda, B.; Hoskins, J.; Sherman, F. Properties of Nat4, an Nalpha-acetyltransferase of Saccharomyces cerevisiae that modifies N termini of histones H2A and H4 (2009), Mol. Cell. Biol., 29, 2913-2924.
Organisms: Saccharomyces cerevisiae, Saccharomyces cerevisiae B-15329
Natural substrates and products: acetyl-CoA + an N-terminal-L-seryl-[histone H2A] -> an N-terminal-Nalpha-acetyl-L-seryl-[histone H2A] + CoA [Saccharomyces cerevisiae, Saccharomyces cerevisiae B-15329]; acetyl-CoA + an N-terminal-L-seryl-[histone H4] -> an N-terminal-Nalpha-acetyl-L-seryl-[histone H4] + CoA (efficient acetylation requires at least 30 to 50 amino acid residues of the N terminus of histone H4) [Saccharomyces cerevisiae, Saccharomyces cerevisiae B-15329]; acetyl-CoA + Ser-Gly-Arg-Gly -> acetyl-CoA + Nalpha-acetyl-Ser-Gly-Arg-Lys [Saccharomyces cerevisiae, Saccharomyces cerevisiae B-15329]; acetyl-CoA + Ser-Gly-Gly-Lys -> acetyl-CoA + Nalpha-acetyl-Ser-Gly-Gly-Lys [Saccharomyces cerevisiae, Saccharomyces cerevisiae B-15329]
Substrates and products: the enzyme does not acetylate histone H3, adrenocorticotropin, and an altered iso-1-cytochrome c protein with short NatD type N termini (SGGKGGKA) [Saccharomyces cerevisiae, Saccharomyces cerevisiae B-15329]
Function: malfunction (enzyme depletion strains show several minor phenotypes, including sensitivity to 3-aminotriazole, benomyl, and thiabendazole) [Saccharomyces cerevisiae]
Localisation: ribosome [Saccharomyces cerevisiae]

Magin, R.; Liszczak, G.; Marmorstein, R. The molecular basis for histone H4- and H2A-specific amino-terminal acetylation by NatD (2015), Structure, 23, 332-341.
Organisms: Homo sapiens
Natural substrates and products: acetyl-CoA + an N-terminal-L-seryl-[histone H2A] -> an N-terminal-Nalpha-acetyl-L-seryl-[histone H2A] + CoA; acetyl-CoA + an N-terminal-L-seryl-[histone H4] -> an N-terminal-Nalpha-acetyl-L-seryl-[histone H4] + CoA
Variants: D127A/E129A (the mutant shows significantly decreased catalytic efficiency (1.6-18fold) compared to the wild type enzyme); E139Q (inactive); T174A (the mutant shows wild type catalytic efficiency); W90A (the mutant exhibits markedly decreased catalytic efficiency (2.8fold) compared to the wild type enzyme); Y136A (the mutant shows significantly decreased catalytic efficiency (1.6-1.8fold) compared to the wild type enzyme); Y136F (the catalytic efficiency of the mutant is modestly affected compared to the wild type enzyme); Y138A (the mutant shows significantly decreased catalytic efficiency (1.6-1.8fold) compared to the wild type enzyme); Y211A (the mutant shows wild type catalytic efficiency); Y85A (the mutant exhibits markedly decreased catalytic efficiency (5.8fold) compared to the wild type enzyme)
Crystal structure: enzyme in binary complex with acetyl-CoA, and in ternary complex with CoA and an N-terminal histone H4/H2A, hanging drop vapor diffusion method, using 20% (w/v) PEG 3350, 200 mM sodium citrate tribasic dihydrate, 100 mM citric acid, pH 4.0 or 20% (w/) PEG 3350 and 200 mM sodium malonate, pH 6.0
Purification: nickel resin column chromatography and HiTrap Q column chromatography

Demetriadou, C.; Pavlou, D.; Mpekris, F.; Achilleos, C.; Stylianopoulos, T.; Zaravinos, A.; Papageorgis, P.; Kirmizis, A. NAA40 contributes to colorectal cancer growth by controlling PRMT5 expression (2019), Cell Death Dis., 10, 236 .
Organisms: Homo sapiens
Natural substrates and products: acetyl-CoA + N-terminal-L-seryl1-[histone H2A] -> N-terminal-Nalpha-acetyl-L-seryl1-[histone H2A] + CoA; acetyl-CoA + N-terminal-L-seryl1-[histone H4] -> N-terminal-Nalpha-acetyl-L-seryl1-[histone H4] + CoA
Cofactors: acetyl-CoA
Function: malfunction (depletion of NAA40 inhibits cell proliferation and survival of CRC cell lines and increases their sensitivity to 5-fluorouracil (5-FU) treatment. Moreover, the absence of NAA40 significantly delays the growth of human CRC xenograft tumors. NAA40 knockdown and loss of N-acH4 reduce the levels of symmetric dimethylation of histone H4 (H4R3me2s) through transcriptional downregulation of protein arginine methyltransferase 5 (PRMT5). NAA40 depletion and subsequent repression of PRMT5 results in altered expression of key oncogenes and tumor suppressor genes leading to inhibition of CRC cell growth. NAA40 mRNA levels correlate with those of PRMT5 in CRC patient tissues. H4 arginine 3 symmetric dimethylation (H4R3me2s) levels are notably decreased in the absence of NAA40 and of its mediated N-acH4 compared to the SCR and mock control cells. On the other hand, reduction of NAA40 expression does not influence the total levels of monomethylation (H4R3me1) or asymmetric dimethylation (H4R3me2a) at the third residue of histone H4. Consistently, H4R3me2s levels are reduced upon NAA40 knockdown in SW-480 and SW-620 cells, while H4R3me1 and H4R3me2a levels remain unaffected. PRMT5 upregulation restores viability in NAA40-depleted CRC cells); physiological function (N-alpha-acetyltransferase 40 (NAA40) catalyzes the transfer of an acetyl moiety to the alpha-amino group of serine 1 (S1) on histones H4 and H2A. NAA40 and its corresponding N-terminal acetylation of histone H4 (N-acH4) is linked to colorectal cancer (CRC). NAA40 contributes to colorectal cancer growth by controlling protein arginine methyltransferase 5 (PRMT5) expression. NAA40 stimulates PRMT5 expression in CRC cells)
Expression: up-regulated (NAA40 is significantly upregulated in primary colorectal cancer (CRC) tissues and promotes CRC cell growth both in vitro and in xenograft tumor models)
Source tissue: colon; colorectal cancer cell (CRC, NAA40 protein and mRNA levels are commonly increased in CRC primary tissues compared to non-malignant specimens. Quantitative real-time PCR enzyme expression analysis in colorectal cancer cells); HCT-116 cell; HT-29 cell; SW-480 cell; SW-620 cell
Variants: enzyme silencing by lentivirus-based shRNA sequences (NAA40-KD1 and NAA40-KD2) targeting two distinct sites of NAA40 mRNA in HCT-116, HT-29, SW-480, and SW-620 cells. Depletion of NAA40 impedes cell proliferation and results in morphological alterations, such as cellular rounding. NAA40 depletion impairs CRC xenograft tumor growth
Cloning: gene NAA40, quantitative real-time PCR enzyme expression analysis in colorectal cancer cells

Alshahrani, A.; AlDubayee, M.; Zahra, M.; Alsebayel, F.M.; Alammari, N.; Alsudairy, F.; Almajed, M.; Aljada, A. Differential expression of human N-alpha-acetyltransferase 40 (hNAA40), nicotinamide phosphoribosyltransferase (NAMPT) and sirtuin-1 (SIRT-1) pathway in obesity and T2DM modulation by Mmetformin and macronutrient intake (2019), Diabetes, 12, 2765-2774 .
Organisms: Homo sapiens
Natural substrates and products: acetyl-CoA + N-terminal-L-seryl1-[histone H2A] -> N-terminal-Nalpha-acetyl-L-seryl1-[histone H2A] + CoA; acetyl-CoA + N-terminal-L-seryl1-[histone H4] -> N-terminal-Nalpha-acetyl-L-seryl1-[histone H4] + CoA
Cofactors: acetyl-CoA
Function: metabolism (enzymes N-alpha-acetyltransferase 40 (hNAA40), nicotinamide phosphoribosyltransferase (NAMPT), and NAD-dependent protein deacetylase sirtuin-1 (SIRT-1) have been shown to exert important biological processes, including stress response and aging. The hNAA40, NAMPT, and SIRT-1 pathway might play a role in the determination of the healthy life-span. Metformin modulates this pathway)
Expression: down-regulated (glucose intake results in a significant increase in expression of hNAA40 at 1 h and a significant decrease at 3 h post intake); up-regulated (increase in hNAA40 and a decrease in NAMPT and SIRT-1 expression in PBMC from drugnaive obese type 2 diabetes mellitus (T2DM) persons. Metformin treatment reverts hNAA40, NAMPT, and SIRT-1 expression levels to normal levels. Glucose intake results in a significant increase in expression of hNAA40 at 1 h and a significant decrease at 3 h post intake. Lipid intake results in an increase in expression of hNAA40 at 2 h post intake and a return to normal levels at 3 h)
Source tissue: increase in hNAA40 and a decrease in NAMPT and SIRT-1 expression in PBMC from drugnaive obese type 2 diabetes mellitus (T2DM) persons; peripheral blood mononuclear cell (PBMC)
Cloning: gene NAA40, quantitative real-time PCR enzyme expression analysis

Enzyme: EC 2.3.1.257: N-terminal L-serine Nalpha-acetyltransferase NatD.
Synonyms: EC 2.3.1.88, hNAA40, hNaa40p/hNatD, N(alpha)-acetyltransferase 40, N-acetyltransferase 11, N-alpha-acetyltransferase 40, Naa40, Naa40p, Nat11, NAT4, NatD, Patt1
Song 2003, Names used: NAT4; NatD
Hole 2011, Protein: NAA40 (Q86UY6) (NAA40 (Q86UY6): NatD)
Hole 2011, Names used: hNaa40p/hNatD; N-alpha-acetyltransferase 40; Naa40p; Naa40p (catalytic subunit of NatD, also termed Nat4); NAT4; NatD
Pavlou 2015, Protein: NAA40 (Q86UY6)
Pavlou 2015, Names used: N(alpha)-acetyltransferase 40; Naa40; NAT4; NatD; Patt1
Polevoda 2009, Names used: NAT4 (catalytic subunit of NAtD) [Saccharomyces cerevisiae]; NatD [Saccharomyces cerevisiae]
Magin 2015, Protein: NAA40 (Q86UY6)
Magin 2015, Names used: Naa40p; NAT4; NatD; Patt1
Demetriadou 2019, Protein: NAA40 (Q86UY6)
Demetriadou 2019, Names used: N-acetyltransferase 11 (UniProt); N-alpha-acetyltransferase 40; Naa40; Nat11 (UniProt)
Alshahrani 2019, Protein: NAA40 (Q86UY6)
Alshahrani 2019, Names used: hNAA40; N-alpha-acetyltransferase 40